LZTR1
Organism: Homo sapiens
Identifier: Q8N653
Protein name: Leucine-zipper-like transcriptional regulator 1

Regulation collected from pathway and interaction resources:
- BMPR1B (Bone morphogenetic protein receptor type-1B) acts on LZTR1 [HPRD, PhosphoPoint; PMID 15761153]
- CUL3 (Cullin-3) activates LZTR1 [SIGNOR; PMID 31337872]

Intercellular roles and location: intracellular